Pathway figure: Non-canonical Wnt pathway: Wnt signaling activates another mechanism independent of Beta-catenin
Paper: The Role of Carcinogenesis-Related Biomarkers in the Wnt Pathway and Their Effects on Epithelial–Mesenchymal Transition (EMT) in Oral Squamous Cell Carcinoma. Yunpeng Bai, et al. Cancers (Basel). 2020 Mar;12(3):555. PMC7139589, Figure 1
Text mining of the figure suggests these Mus musculus genes: pcp, Ryk, Ror2

Caption: Non-canonical Wnt pathway: Wnt signaling activates another mechanism independent of β-catenin. Based on the downstream molecules activated, the non-canonical Wnt signaling can be further classified into several categories: 1. Wnt-planar cell polarity (PCP) signaling; 2. Wnt-cyclic guanosine monophosphate (cGMP)/calcium (Ca2+) signaling; 3. Wnt-small GTPase (RAP1) signaling; 4. Wnt-receptor tyrosine kinase-like orphan receptor 2 (ROR2) signaling; 5. Wnt-protein kinase A (PKA) signaling; 6. Wnt-glycogen synthase kinase 3 (GSK3)-microtubule (MT) signaling. 7. Wnt-atypical protein kinase C (aPKC) signaling; 8. Wnt-receptor-like tyrosine kinase (RYK) signaling; and 9. Wnt-mammalian target of rapamycin (mTOR) signaling [,,,].
